# C1a-C2a:*-*:C2b-C2b; C1y-C2y:*-*:C1a+C2y+C5x-C1a+C2y+C5x
KEGG reaction class RC01574 (atom-type changes at the reaction centre, the different atoms and the matched atoms)

Substrate-product pairs
- Biliverdin / (3Z)-Phytochromobilin
- (3Z)-Phycoerythrobilin / 15,16-Dihydrobiliverdin

Reactions
- (3Z)-Phytochromobilin + 2 Oxidized ferredoxin <=> Biliverdin + 2 Reduced ferredoxin (R03678)
- 15,16-Dihydrobiliverdin + Reduced ferredoxin <=> (3Z)-Phycoerythrobilin + Oxidized ferredoxin (R05819)

Pathways
- Porphyrin metabolism (rn00860)
- Biosynthesis of secondary metabolites (rn01110)

Orthologs
- phycoerythrobilin:ferredoxin oxidoreductase [EC:1.3.7.3] (K05370)
- phytochromobilin:ferredoxin oxidoreductase [EC:1.3.7.4] (K08101)
